Relations of Homo sapiens OPN5 in Comparative Toxicogenomics Database, through Pathway Commons
Pathway Commons computed the links between genes from records about chemicals. Many just mean that two genes share a chemical or a treatment in the cited papers.

OPN5 is affected by Arsenic [PMID 25304211]; CGP 52608 [PMID 28238834]; Resveratrol [PMID 23557933]; benzo[a]pyrene [PMID 27901495]; bisphenol A [PMID 28505145, 31601247]; fulvestrant [PMID 31601247]; levonorgestrel [PMID 19074003]; malathion [PMID 37047231]; permethrin [PMID 37047231]; testosterone undecanoate [PMID 19074003]; valproic acid [PMID 29154799].
OPN5 is in a complex with RORA.